Organism: Enterobacter sp. 638
Source: RegPrecise 3
Regulator type: RNA regulatory element
Size: 11 genes in 3 operons
Method: comparative genomics reconstruction; positions are relative to the first gene's start codon

Regulated operons:
Operon thiM-thiD
  Element: GTAATTTGACTCGGG... at -133 (score 70.1)
  thiM (Ent638_2711): Hydroxyethylthiazole kinase (EC 2.7.1.50)
  thiD (Ent638_2710): Phosphomethylpyrimidine kinase (EC 2.7.4.7)
Operon thiB-thiP-thiQ
  Element: GCTGTTCTCAACGGG... at -133 (score 61.4)
  thiB (Ent638_0615): Thiamin ABC transporter, substrate-binding component
  thiP (Ent638_0614): Thiamin ABC transporter, transmembrane component
  thiQ (Ent638_0613): Thiamin ABC transporter, ATPase component / Thiamine transport ATP-binding protein thiQ
Operon thiC-thiE-thiF-thiS-thiG-thiH
  Element: AAATTTCTTGTCGGA... at -190 (score 74.3)
  thiC (Ent638_0207): Phosphomethylpyrimidine synthase ThiC
  thiE (Ent638_0206): Thiamin-phosphate pyrophosphorylase (EC 2.5.1.3)
  thiF (Ent638_0205): Sulfur carrier protein adenylyltransferase ThiF
  thiS (Ent638_0204): Sulfur carrier protein ThiS
  thiG (Ent638_0203): Thiazole synthase
  thiH (Ent638_0202): 2-iminoacetate synthase (EC 1.3.99.n2)

Regulon: TPP regulon
Biological process: Thiamine biosynthesis
Effector: Thiamine pyrophosphate
Regulator family: RF00059
Regulog: TPP - Enterobacteriales
